Kinetic measurements of one enzymatic reaction
Bacillus subtilis: bacillolysin (EC 3.4.24.28).
  - forward direction; rate law Michaelis-Menten; recombinant; pH 7, 37 °C; concentration(Benzyloxycarbonyl-Val-Leu-Ala) 0.0002 to 0.02 M, concentration(unknown compound) 4e-05 to 0.005 mg/ml, Km(Benzyloxycarbonyl-Val-Leu-Ala) 0.0028 M, kcat 6.1 s^-1, kcat/Km(Benzyloxycarbonyl-Val-Leu-Ala) 2180 M^-1 s^-1
Also curated for: Bacillus subtilis EC 3.4.24.28 bacillolysin (PMID 1438165).

Reaction: H2O + Benzyloxycarbonyl-Val-Leu-Ala <-> Leu-Ala + Benzyloxycarbonyl-Val (SABIO-RK)
MetaNetX Reaction: MNXR132309